DUSP5 (Homo sapiens): relations recorded in PhosphoSitePlus

DUSP5 has its phosphorylation controlled by MAPK1 [PMID 19666109]; MAPK3 [PMID 19666109].